Organism: Homo sapiens

## Subunits
Junctional adhesion molecule A (F11R, UniProt Q9Y624). Seems to play a role in epithelial tight junction formation. Appears early in primordial forms of cell junctions and recruits PARD3. The association of the PARD6-PARD3 complex may prevent the interaction of PARD3 with JAM1, thereby preventing tight junction assembly (By similarity). Plays a role in regulating monocyte transmigration involved in integrity of epithelial barrier. Involved in platelet activation. In case of orthoreovirus infection, serves as receptor for the virus.
Integrin alpha-V (ITGAV, UniProt P06756). The alpha-V (ITGAV) integrins are receptors for vitronectin, cytotactin, fibronectin, fibrinogen, laminin, matrix metalloproteinase-2, osteopontin, osteomodulin, prothrombin, thrombospondin and vWF. They recognize the sequence R-G-D in a wide array of ligands. In case of HIV-1 infection, the interaction with extracellular viral Tat protein seems to enhance angiogenesis in Kaposi's sarcoma lesions.
Integrin beta-3 (ITGB3, UniProt P05106)

Enzyme or complex: ITAGV-ITGB3-F11R complex